PACT (cpd00430) in ModelSEED biochemistry

formula C8H8O2, charge 0, mass 136.0; SMILES CC(=O)Oc1ccccc1; InChIKey IPBVNPXQWQGGJP-UHFFFAOYSA-N

Synonyms: Acetic acid,phenyl ester; Acetylphenol; Benzeneacetiic acid; C15583; Phenyl acetate; Phenylacetic acid; Phenylaceticacid; acetic acid,phenyl ester

KEGG C00548, C15583; MetaCyc CPD-22363; BiGG pac

Formed in:
- H2O + NAD + alpha-Tolualdehyde <=> NADH + H+ + PACT (rxn01840, EC 1.2.1.39, 1.2.1.5)
- H2O + NADP + alpha-Tolualdehyde <=> NADPH + H+ + PACT (rxn01841, EC 1.2.1.5)
- H+ [outside] + PACT [outside] <=> H+ [inside] + PACT [inside] (rxn10587)
- PACT [inside] <=> PACT [outside] (rxn11336)
- PACT [outside] + Na+ [outside] <=> PACT [inside] + Na+ [inside] (rxn12775)
Consumed in:
- H2O + PACT => Acetate + H+ + Phenol (rxn00924, EC 3.1.1.2)
- ATP + CoA + PACT => PPi + AMP + H+ + Phenylacetyl-CoA (rxn01842, EC 6.2.1.30)
- NH3 + PACT => H2O + H+ + 2-Phenylacetamide (rxn01843, EC 3.5.1.4)
- PACT + 6-Aminopenicillanate => H2O + Penicillin G (rxn02871, EC 3.5.1.11)
- NADH + PACT => NAD + 6-Hydroxyhexanoate (rxn03348)
- H2O + NADP + PACT => NADPH + Adipate (rxn03349)
- NADH + O2 + PACT => H2O + NAD + 2-Hydroxyphenylacetate (rxn03783, EC 1.14.13.-)
- PACT => 4-Hydroxyphenylacetate (rxn04605)
- PACT => 3-Hydroxyphenylacetate (rxn04606)
- NH3 + PACT => 2 H2O + H+ + Benzyl cyanide (rxn07645, EC 3.5.5.1)